4alpha-hydroxymethyl-5alpha-cholesta-8,24-dien-3beta-ol (cpd24505) in ModelSEED biochemistry

formula C28H46O2, charge 0, mass 414.0; SMILES CC(C)=CCC[C@@H](C)[C@H]1CC[C@H]2C3=C(CC[C@]12C)[C@@]1(C)CC[C@H](O)[C@@H](CO)[C@@H]1CC3; InChIKey ORZKEIGPXNMCHC-NUESBDPTSA-N

Synonyms: (1R,3aR,5aS,6R,7S,9aS,11aR)-6-(hydroxymethyl)-9a,11a-dimethyl-1-[(2R)-6-methylhept-5-en-2-yl]-2,3,3a,4,5,5a,6,7,8,9,9a,10,11,11a-tetradecahydro-1H-cyclopenta[a]phenanthren-7-ol; 4alpha-(hydroxymethyl)-5alpha-cholesta-8,24-dien-3beta-ol; 4alpha-hydroxymethylzymosterol

MetaCyc CPD-4579; ChEBI 146130

Formed in:
- O2 + H+ + 4-methylzymosterol + NADH-P-OR-NOP <=> H2O + 4alpha-hydroxymethyl-5alpha-cholesta-8,24-dien-3beta-ol + NAD-P-OR-NOP (rxn26932, EC 1.14.13.72)
- NADPH + O2 + H+ + 4-methylzymosterol => H2O + NADP + 4alpha-hydroxymethyl-5alpha-cholesta-8,24-dien-3beta-ol (rxn26933, EC 1.14.13.72)
- NADH + O2 + 4-methylzymosterol => NAD + 4alpha-hydroxymethyl-5alpha-cholesta-8,24-dien-3beta-ol (rxn31040)
- NADPH + O2 + 4-methylzymosterol => NADP + 4alpha-hydroxymethyl-5alpha-cholesta-8,24-dien-3beta-ol (rxn31041)
- NADH + O2 + H+ + 4-methylzymosterol => H2O + NAD + 4alpha-hydroxymethyl-5alpha-cholesta-8,24-dien-3beta-ol (rxn37522, EC 1.14.13.72)
- O2 + 2 H+ + 4-methylzymosterol + 2 FERROCYTOCHROME-B5 <=> H2O + 4alpha-hydroxymethyl-5alpha-cholesta-8,24-dien-3beta-ol + 2 FERRICYTOCHROME-B5 (rxn47112)
- O2 + 2 H+ + 4-methylzymosterol + 2 Fe(II)-[cytochrome b5] <=> H2O + 4alpha-hydroxymethyl-5alpha-cholesta-8,24-dien-3beta-ol + 2 Fe(III)-[cytochrome b5] (rxn52291)
Consumed in:
- O2 + H+ + 4alpha-hydroxymethyl-5alpha-cholesta-8,24-dien-3beta-ol + NADH-P-OR-NOP <=> 2 H2O + 4alpha-formyl-5alpha-cholesta-8,24-dien-3beta-ol + NAD-P-OR-NOP (rxn26941, EC 1.14.13.72)
- NADPH + O2 + H+ + 4alpha-hydroxymethyl-5alpha-cholesta-8,24-dien-3beta-ol => 2 H2O + NADP + 4alpha-formyl-5alpha-cholesta-8,24-dien-3beta-ol (rxn26942, EC 1.14.13.72)
- NADH + O2 + 4alpha-hydroxymethyl-5alpha-cholesta-8,24-dien-3beta-ol <=> NAD + 4alpha-formyl-5alpha-cholesta-8,24-dien-3beta-ol (rxn31042)
- NADPH + O2 + 4alpha-hydroxymethyl-5alpha-cholesta-8,24-dien-3beta-ol <=> NADP + 4alpha-formyl-5alpha-cholesta-8,24-dien-3beta-ol (rxn31043)
- NADH + O2 + H+ + 4alpha-hydroxymethyl-5alpha-cholesta-8,24-dien-3beta-ol => 2 H2O + NAD + 4alpha-formyl-5alpha-cholesta-8,24-dien-3beta-ol (rxn37527, EC 1.14.13.72)
- O2 + 2 H+ + 4alpha-hydroxymethyl-5alpha-cholesta-8,24-dien-3beta-ol + 2 FERROCYTOCHROME-B5 <=> 2 H2O + 4alpha-formyl-5alpha-cholesta-8,24-dien-3beta-ol + 2 FERRICYTOCHROME-B5 (rxn44733)
- O2 + 2 H+ + 4alpha-hydroxymethyl-5alpha-cholesta-8,24-dien-3beta-ol + 2 Fe(II)-[cytochrome b5] <=> 2 H2O + 4alpha-formyl-5alpha-cholesta-8,24-dien-3beta-ol + 2 Fe(III)-[cytochrome b5] (rxn52292)